microRNA: mmu-miR-126a-5p
Species: Canis familiaris
Database: miRTarBase
Content: experimentally tested microRNA to target interactions; genes are those of the organism named

Repressed targets with strong evidence (2):
- ALCAM (activated leukocyte cell adhesion molecule): Luciferase reporter assay, qRT-PCR; PMID 24562769
- SETD5 (SET domain containing 5): Luciferase reporter assay, qRT-PCR; PMID 24562769
